EC 3.4.15.1: peptidyl-dipeptidase A (BRENDA) (part 9 of 18)
Reaction: release of a C-terminal dipeptide, oligopeptide-/-Xaa-Yaa, when Xaa is not Pro, and Yaa is neither Asp nor Glu. Thus, conversion of angiotensin I to angiotensin II, with increase in vasoconstrictor activity, but no action on angiotensin II
Application in Homo sapiens: medicine (casein hydrolysate containing VPP and IPP improves the vascular endothelial dysfunction in subjects with mild hypertension. The continuous intake of VPP and IPP could help to prevent cardiovascular diseases in hypertensive subjects) [Hirota 2007]; medicine (triple blockade (addition of an aldosterone blocker, spironolactone, to combination treatment with an angiotensin-converting enzyme inhibitor and angiotensin II receptor blocker) of the renin-angiotensin-aldosterone system is effective for the treatment of proteinuria in patients with non-diabetic nephropathy whose increased urinary protein had not responded sufficiently to a dual blockade) [Furumatsu 2008]; medicine (benazepril induces isolated visceral angioedema: a rare and under diagnosed adverse effect of angiotensin converting enzyme inhibitors) [Khan 2007]; medicine (irbesartan add-on therapy on top of angiotensin-converting enzyme inhibitor and beta-blockers in the treatment of systolic herat failure could further improve symptoms, exercise capacity and quality of life) [Kum 2008]; medicine (treatment with angiotensin-converting enzyme inhibitors is of benefit in reducing the progression of renal damage in young patients with moderately proteinuric IgA nephropathy) [Coppo 2007]; medicine (patients with left ventricular dysfunction have an increased risk of adverse events leading to discontinuation on angiotensin-converting enzyme inhibitor/angiotensin receptor blocker combination therapy compared with angiotensin-converting enzyme inhibitor alone. This excess risk, coupled with a lack of consistent mortality benefit, suggests that angiotensin receptor blocker should not routinely be added to angiotensin-converting enzyme inhibitor therapy for left ventricular dysfunction) [Lakhdar 2008]; medicine (chronic angiotensin-converting enzyme inhibitor or angiotensin receptor blocker therapy combined with diuretic therapy is associated with increased episodes of hypotension in noncardiac surgery) [Kheterpal 2008]; medicine (a combination of angiotensin-converting enzyme inhibitors and diuretic or angiotensin-converting enzyme and calcium channel blockers is effective in lowering blood pressure and decreasing cardiovascular events) [Egan 2007]; medicine (angiotensin-converting enzyme inhibitors are an important treatment option for hypertension, especially when elevated blood pressure exists in the presence of diabetes mellitus, chronic kidney disease, or congestive heart failure. Inhibition of the renin-angiotensin system when utilized along with other antihypertensive medications is particularly effective in hypertensive patients with type 2 diabetes, chronic kidney disease, and vascular disorders. The effectiveness of blockers of the renin-angiotensin system is enhanced by maximizing the daily dose and combining the medications with thiazide diuretics) [White 2007]
Application in Homo sapiens: medicine (angiotensin-converting enzyme inhibitors show beneficial effects on cardiovascular end points. Although angiotensin II receptor blockers have a better side effect profile than angiotensin-converting enzyme inhibitors, angiotensin-converting enzyme inhibitors may remain the treatment of choice in the majority of patients as they are cheaper and have extensive data from randomized trials on their clinical efficiacy) [Dandona 2007]; medicine (functional variants of the angiotensinogen gene contribute to the variability of antihypertensive responses to angiotensin-converting enzyme inhibitor monotherapy in individuals of African ancestry, with genotype determining wether or not responses occur) [Woodiwiss 2006]; medicine (standing and supine blood pressure decreases significantly in both autosomal-dominant polycystic kidney disease patients and controls after the administration of enalapril on low and high-sodium intakes, with no differences between the two groups) [Doulton 2006]; medicine (the use of angiotensin-converting enzyme inhibitors is associated with a significant reduction in pneumonia risk and, apart from blood pressure-lowering properties, may be useful in the prevention of pneumonia in patients with diabetes) [van de Garde 2007]; medicine (purified human ACE converts amyloid beta-protein1-42 to amyloid beta-protein1-40. ACE regulates Abeta142/Abeta1-40 ratio in vivo by converting secreted Abeta1-42 to Abeta140 and degrading Abetas. The upregulation of ACE activity can be a novel therapeutic strategy for Alzheimers disease) [Zou 2007]; medicine (treating heart failure patients with angiotensin-converting enzyme inhibitors may result in zinc deficiency) [Trasobares 2007]; medicine (the use of spironolactone and angiotensin-converting enzyme inhibitor combination, in general practice, is largely inappropriate. This could explain an increased incidence of severe hyperkalemia. A risk management plan is needed to obtain a careful selection of patients who derive benefit from therapy and to minimise the risk of hyperkalemia) [Besancon 2008]; medicine (ACE is associated with stable coronary artery disease) [Brugts 2008]; medicine (ACE inhibitors may contribute to the reduction of the risk of community-acquired pneumonia) [Rafailidis 2008]; medicine (angiotensin-converting enzyme is a potential target for treatment of Alzheimer's disease) [Zou 2008]; medicine (enzyme inhibition, leading to bradykinin potentiation, is a therapeutic strategy in heart failure for bradykinin-induced systemic arterial vasodilatation) [Levy 2010]
Application in Homo sapiens: drug development (important drug target because of its role in the regulation of blood pressure via the renin-angiotensin-aldosterone system) [Watermeyer 2010]; medicine (ACE is an ideal target, clinically and nutritionally, in the treatment of hypertension) [Guang 2009b]; drug development (marine-derived ACE inhibitors as therapeutic drug candidates to treat hypertension) [Wijesekara 2010]; medicine (angiotensin-converting enzyme inhibitors and angiotensin II type 1 receptor blockers decrease cardiovascular mortality and slow the progression of renal disease in non-transplant patients. Their impact on kidney transplant is associated with a better graft survival, overview) [Hernandez 2010]; medicine (enzyme inhibitors are useful in treatment of hypertension and heart failure, as well as for peritoneal dialysis patients, because inhibit the local tissue renin-angiotensin system, which results in less development of peritoneal fibrosis and a longer life for the peritoneal membrane, overview) [Kolesnyk 2010]; medicine (evaluation of effects of angiotensin-converting enzyme inhibitors and pharmacogenetic interaction on the survival of the patients with diastolic heart failure, overview) [Wu 2010]
Names used in Homo sapiens: CD143 [Nikolaeva 2006, Gordon 2010, Sinka 2012, Kryukova 2015]; testicular ACE [Nikolaeva 2006]; TACE [Sturrock 2004, Woodman 2006]; ACE [Papakyriakou 2007, Deaton 2008a, Deaton 2008b, van der Knaap 2008, Ceconi 2007a, Lucas 2006, Lew 2008, Dandona 2007, Woo 2008, Watermeyer 2008, Liu 2009, Brugts 2008, Rafailidis 2008, Ramesar 2008, Kohlstedt 2009, Zou 2008, Pentzien 2008, Cesari 2009, Levy 2010, Milonas 2010, LaMarr 2010, Bertrand 2009, Watermeyer 2010, Bas 2010b, Blaes 2010]; ACE [Hoover 2010, Fried 2009, Algasham 2009, Erdoes 2010, Yeo 2010, Adarkwah 2010, Guang 2009b, Nogata 2009, Escudero 2010, Balti 2010, Udenigwe 2010, Wang 2010, Kim 2009a, Kim 2009b, Jullien 2010, Wijesekara 2010, Hernandez 2010, Tiryaki 2010, Kolesnyk 2010, Jimsheena 2010, Wu 2010, Gordon 2010, Sinka 2012, Masuyer 2014, Darewicz 2014]; ACE [Bhaskar 2019, Kryukova 2015]; angiotensin-I converting enzyme [Papakyriakou 2007]; testis ACE [Woodman 2006]; ACE2 [Deaton 2008a, Deaton 2008b, Lambert 2008]; angiotensin-converting enzyme [Deaton 2008a, Deaton 2008b, Ceconi 2007a, Saha 2008, Dandona 2007, Zou 2007, Woo 2008, Watermeyer 2008, Liu 2009, Brugts 2008, Rafailidis 2008, Kohlstedt 2009, Zou 2008, Cesari 2009, Levy 2010, Milonas 2010, Watermeyer 2010, Bas 2010b, Blaes 2010, Adarkwah 2010, Jullien 2010, Wijesekara 2010, Hernandez 2010, Tiryaki 2010, Kolesnyk 2010]; angiotensin-converting enzyme [Lubbe 2022]; angiotensin-converting enzyme 2 [Deaton 2008a, Deaton 2008b]; angiotensin I-converting enzyme [van der Knaap 2008, Ramesar 2008, Erdoes 2010, Yeo 2010, Escudero 2010, Balti 2010, Udenigwe 2010, Jimsheena 2010, Bhaskar 2019, Kryukova 2015]; ACEI [Oyama 2006, Rutkowska-Zapala 2015]; angiotensin converting enzyme inhibitor [Oyama 2006]; angiotensin converting enzyme [Lucas 2006, Lew 2008, Hoover 2010, Udenigwe 2010, Wang 2010, Kim 2009b]; s-ACE [Andujar-Sanchez 2007]; somatic angiotensin I-converting enzyme [Andujar-Sanchez 2007, Corradi 2006]; angiotensin-converting enzyme-2 [Lambert 2008]; sACE [Corradi 2006, Guang 2009b, Gordon 2010, Masuyer 2012, Lubbe 2022]; somatic ACE [Kohlstedt 2006, Guang 2009b, Jullien 2010, Gordon 2010, Masuyer 2012]; DCP [Watermeyer 2008]; angiotensin-I-converting enzyme [Pentzien 2008, Gordon 2010]; angiotensin-converting-enzyme [LaMarr 2010]; kininase II [Hoover 2010]; angiotensin I converting enzyme [Guang 2009b, Nogata 2009]; gACE [Guang 2009b]; germinal ACE [Guang 2009b]; ACE is a M2 family metallopeptidase [Guang 2009b]; peptidyl dipeptidase [Gordon 2010]
Names used in Homo sapiens: rhACE2 [Lo 2013]; sACE-1 [Hocharoen 2013]; angiotensin-converting enzyme type 1 [Rutkowska-Zapala 2015]; Zn2+ peptidyldipeptidase [Kryukova 2015]
KM (mM) in Homo sapiens: Km values for wild-type and mutant enzymes [Jaspard 1995]
Organism in Homo sapiens: wild-type enzyme and mutants in which one active site has been inactivated by site-directed mutagenesis [Jaspard 1995]; individual biomechanical muscle properties correlate with ACE I/D gene polymorphism [Wagner 2006]
kcat (1/s) in Homo sapiens: Km values for wild-type and mutant enzymes [Jaspard 1995]

References:
[Jaspard 1995] Jaspard, E.; Alhenc-Gelas, F. Catalytic properties of the two active sites of angiotensin I-converting enzyme on the cell surface (1995), Biochem. Biophys. Res. Commun., 211, 528-534.
[Nikolaeva 2006] Nikolaeva, M.A.; Balyasnikova, I.V.; Alexinskaya, M.A.; Metzger, R.; Franke, F.E.; Albrecht, R.F.2nd.; Kulakov, V.I.; Sukhikh, G.T.; Danilov, S.M. Testicular isoform of angiotensin I-converting enzyme (ACE, CD143) on the surface of human spermatozoa: revelation and quantification using monoclonal antibodies (2006), Am. J. Reprod. Immunol., 55, 54-68.
[Sturrock 2004] Sturrock, E.D.; Natesh, R.; van Rooyen, J.M.; Acharya, K.R. Structure of angiotensin I-converting enzyme (2004), Cell. Mol. Life Sci., 61, 2677-2686.
[Papakyriakou 2007] Papakyriakou, A.; Spyroulias, G.A.; Sturrock, E.D.; Manessi-Zoupa, E.; Cordopatis, P. Simulated interactions between angiotensin-converting enzyme and substrate gonadotropin-releasing hormone: novel insights into domain selectivity (2007), Biochemistry, 46, 8753-8765.
[Woodman 2006] Woodman, Z.L.; Schwager, S.L.; Redelinghuys, P.; Chubb, A.J.; van der Merwe, E.L.; Ehlers, M.R.; Sturrock, E.D. Homologous substitution of ACE C-domain regions with N-domain sequences: effect on processing, shedding, and catalytic properties (2006), Biol. Chem., 387, 1043-1051.
[Deaton 2008a] Deaton, D.N.; Graham, K.P.; Gross, J.W.; Miller, A.B. Thiol-based angiotensin-converting enzyme 2 inhibitors: P1 modifications for the exploration of the S1 subsite (2008), Bioorg. Med. Chem. Lett., 18, 1681-1687.
[Deaton 2008b] Deaton, D.N.; Gao, E.N.; Graham, K.P.; Gross, J.W.; Miller, A.B.; Strelow, J.M. Thiol-based angiotensin-converting enzyme 2 inhibitors: P1 modifications for the exploration of the S1 subsite (2008), Bioorg. Med. Chem. Lett., 18, 732-737.
[van der Knaap 2008] van der Knaap, R.; Siemes, C.; Coebergh, J.W.; van Duijn, C.M.; Hofman, A.; Stricker, B.H. Renin-angiotensin system inhibitors, angiotensin I-converting enzyme gene insertion/deletion polymorphism, and cancer: the Rotterdam study (2008), Cancer, 112, 748-757.
[Ceconi 2007a] Ceconi, C.; Francolini, G.; Bastianon, D.; Gitti, G.L.; Comini, L.; Ferrari, R. Differences in the effect of angiotensin-converting enzyme inhibitors on the rate of endothelial cell apoptosis: in vitro and in vivo studies (2007), Cardiovasc. Drugs Ther., 21, 423-429.
[Oyama 2006] Oyama, N.; Urasawa, K.; Kaneta, S.; Sakai, H.; Saito, T.; Takagi, C.; Yoshida, I.; Kitabatake, A.; Tsutsui, H. Angiotensin converting enzyme inhibitors attenuated the expression of G-protein coupled receptor kinases in heart failure patients (2006), Circ. J., 70, 362-363.
[Saha 2008] Saha, S.A.; Molnar, J.; Arora, R.R. Tissue angiotensin-converting enzyme inhibitors for the prevention of cardiovascular disease in patients with diabetes mellitus without left ventricular systolic dysfunction or clinical evidence of heart failure: a pooled meta-analysis of randomized place (2008), Diabetes Obes. Metab., 10, 41-52.
[Lucas 2006] Lucas, C.; Christie, G.A.; Waring, W.S. Rapid onset of haemodynamic effects after angiotensin converting enzyme-inhibitor overdose: implications for initial patient triage (2006), Emerg. Med. J., 23, 854-857.
[Wagner 2006] Wagner, H.; Thaller, S.; Dahse, R.; Sust, M. Biomechanical muscle properties and angiotensin-converting enzyme gene polymorphism: a model-based study (2006), Eur. J. Appl. Physiol., 98, 507-515.
[Lew 2008] Lew, R.A.; Warner, F.J.; Hanchapola, I.; Yarski, M.A.; Manohar, J.; Burrell, L.M.; Smith, A.I. Angiotensin-converting enzyme 2 catalytic activity in human plasma is masked by an endogenous inhibitor (2008), Exp. Physiol., 93, 685-693.
[Andujar-Sanchez 2007] Andujar-Sanchez, M.; Jara-Perez, V.; Camara-Artigas, A. Thermodynamic determination of the binding constants of angiotensin-converting enzyme inhibitors by a displacement method (2007), FEBS Lett., 581, 3449-3454.
[Lambert 2008] Lambert, D.W.; Clarke, N.E.; Hooper, N.M.; Turner, A.J. Calmodulin interacts with angiotensin-converting enzyme-2 (ACE2) and inhibits shedding of its ectodomain (2008), FEBS Lett., 582, 385-390.
[Hirota 2007] Hirota, T.; Ohki, K.; Kawagishi, R.; Kajimoto, Y.; Mizuno, S.; Nakamura, Y.; Kitakaze, M. Casein hydrolysate containing the antihypertensive tripeptides Val-Pro-Pro and Ile-Pro-Pro improves vascular endothelial function independent of blood pressure-lowering effects: contribution of the inhibitory action of angiotensin-converting enzyme (2007), Hypertens. Res., 30, 489-496.
[Furumatsu 2008] Furumatsu, Y.; Nagasawa, Y.; Tomida, K.; Mikami, S.; Kaneko, T.; Okada, N.; Tsubakihara, Y.; Imai, E.; Shoji, T. Effect of renin-angiotensin-aldosterone system triple blockade on non-diabetic renal disease: addition of an aldosterone blocker, spironolactone, to combination treatment with an angiotensin-converting enzyme inhibitor and angiotensin II receptor blocker (2008), Hypertens. Res., 31, 59-67.
[Khan 2007] Khan, M.U.; Baig, M.A.; Javed, R.A.; Ali, S.; Qamar, U.R.; Vasavada, B.C.; Khan, I.A. Benazepril induced isolated visceral angioedema: a rare and under diagnosed adverse effect of angiotensin converting enzyme inhibitors (2007), Int. J. Cardiol., 118, e68-e69.
[Kum 2008] Kum, L.C.; Yip, G.W.; Lee, P.W.; Lam, Y.Y.; Wu, E.B.; Chan, A.K.; Fung, J.W.; Chan, J.Y.; Zhang, Q.; Kong, S.L.; Yu, C.M. Comparison of angiotensin-converting enzyme inhibitor alone and in combination with irbesartan for the treatment of heart failure (2008), Int. J. Cardiol., 125, 16-21.
[Coppo 2007] Coppo, R.; Peruzzi, L.; Amore, A.; Piccoli, A.; Cochat, P.; Stone, R.; Kirschstein, M.; Linne, T. IgACE: a placebo-controlled, randomized trial of angiotensin-converting enzyme inhibitors in children and young people with IgA nephropathy and moderate proteinuria (2007), J. Am. Soc. Nephrol., 18, 1880-1888.
[Lakhdar 2008] Lakhdar, R.; Al-Mallah, M.H.; Lanfear, D.E. Safety and tolerability of angiotensin-converting enzyme inhibitor versus the combination of angiotensin-converting enzyme inhibitor and angiotensin receptor blocker in patients with left ventricular dysfunction: a systematic review and meta-analysis of randomized controled trials (2008), J. Card. Fail., 14, 181-188.
[Kheterpal 2008] Kheterpal, S.; Khodaparast, O.; Shanks, A.; OReilly, M.; Tremper, K.K. Chronic angiotensin-converting enzyme inhibitor or angiotensin receptor blocker therapy combined with diuretic therapy is associated with increased episodes of hypotension in noncardiac surgery (2008), J. Cardiothorac. Vasc. Anesth., 22, 180-186.
[Egan 2007] Egan, B.M. Combination therapy with an angiotensin-converting enzyme inhibitor and a calcium channel blocker (2007), J. Clin. Hypertens., 9, 783-789.
[White 2007] White, W.B. Angiotensin-converting enzyme inhibitors in the treatment of hypertension: an update (2007), J. Clin. Hypertens., 9, 876-882.
[Dandona 2007] Dandona, P.; Dhindsa, S.; Ghanim, H.; Chaudhuri, A. Angiotensin II and inflammation: the effect of angiotensin-converting enzyme inhibition and angiotensin II receptor blockade (2007), J. Hum. Hypertens., 21, 20-27.
[Woodiwiss 2006] Woodiwiss, A.J.; Nkeh, B.; Samani, N.J.; Badenhorst, D.; Maseko, M.; Tiago, A.D.; Candy, G.P.; Libhaber, E.; Sareli, P.; Brooksbank, R.; Norton, G.R. Functional variants of the angiotensinogen gene determine antihypertensive responses to angiotensin-converting enzyme inhibitors in subjects of African origin (2006), J. Hypertens., 24, 1057-1064.
[Doulton 2006] Doulton, T.W.; Saggar-Malik, A.K.; He, F.J.; Carney, C.; Markandu, N.D.; Sagnella, G.A.; MacGregor, G.A. The effect of sodium and angiotensin-converting enzyme inhibition on the classic circulating renin-angiotensin system in autosomal-dominant polycystic kidney disease patients (2006), J. Hypertens., 24, 939-945.
[van de Garde 2007] van de Garde, E.M.; Souverein, P.C.; Hak, E.; Deneer, V.H.; van den Bosch, J.M.; Leufkens, H.G. Angiotensin-converting enzyme inhibitor use and protection against pneumonia in patients with diabetes (2007), J. Hypertens., 25, 235-239.
[Corradi 2006] Corradi, H.R.; Schwager, S.L.; Nchinda, A.T.; Sturrock, E.D.; Acharya, K.R. Crystal structure of the N domain of human somatic angiotensin I-converting enzyme provides a structural basis for domain-specific inhibitor design (2006), J. Mol. Biol., 357, 964-974.
[Zou 2007] Zou, K.; Yamaguchi, H.; Akatsu, H.; Sakamoto, T.; Ko, M.; Mizoguchi, K.; Gong, J.S.; Yu, W.; Yamamoto, T.; Kosaka, K.; Yanagisawa, K.; Michikawa, M. Angiotensin-converting enzyme converts amyloid beta-protein 1-42 (Abeta(1-42)) to Abeta(1-40), and its inhibition enhances brain Abeta deposition (2007), J. Neurosci., 27, 8628-8635.
[Trasobares 2007] Trasobares, E.; Corbaton, A.; Gonzalez-Estecha, M.; Lopez-Colon, J.L.; Prats, P.; Olivan, P.; Sanchez, J.A.; Arroyo, M. Effects of angiotensin-converting enzyme inhibitors (ACE i) on zinc metabolism in patients with heart failure (2007), J. Trace Elem. Med. Biol., 21 Suppl 1, 53-55.
[Kohlstedt 2006] Kohlstedt, K.; Gershome, C.; Friedrich, M.; Mueller-Esterl, W.; Alhenc-Gelas, F.; Busse, R.; Fleming, I. Angiotensin-converting enzyme (ACE) dimerization is the initial step in the ACE inhibitor-induced ACE signaling cascade in endothelial cells (2006), Mol. Pharmacol., 69, 1725-1732.
[Besancon 2008] Besancon, J.F.; Lagarce, L.; Diquet, B.; Laine-Cessac, P. Study of the use of a spironolactone and angiotensin-converting enzyme inhibitor combination: a population-based analysis (2008), Pharmacoepidemiol. Drug Saf., 17, 172-179.
[Woo 2008] Woo, K.T.; Lau, Y.K.; Chan, C.M.; Wong, K.S. Angiotensin-converting enzyme inhibitor versus angiotensin 2 receptor antagonist therapy and the influence of angiotensin-converting enzyme gene polymorphism in IgA nephritis (2008), Ann. Acad. Med. Singap., 37, 372-376.
[Watermeyer 2008] Watermeyer, J.M.; Kroeger, W.L.; O'Neill, H.G.; Sewell, B.T.; Sturrock, E.D. Probing the basis of domain-dependent inhibition using novel ketone inhibitors of angiotensin-converting enzyme (2008), Biochemistry, 47, 5942-5950.
[Liu 2009] Liu, H.W.; Cheng, B.; Li, J.F.; Wu, H.J.; Li, K.Y.; Sun, T.Z.; Fu, X.B. Characterization of angiotensin-converting enzyme expression during epidermis morphogenesis in humans: a potential marker for epidermal stem cells (2009), Br. J. Dermatol., 160, 250-258.
[Brugts 2008] Brugts, J.J.; Danser, A.H.; de Maat, M.P.; den Uil, C.A.; Boersma, E.; Ferrari, R.; Simoons, M.L. Pharmacogenetics of ACE inhibition in stable coronary artery disease: steps towards tailored drug therapy (2008), Curr. Opin. Cardiol., 23, 296-301.
[Rafailidis 2008] Rafailidis, P.I.; Matthaiou, D.K.; Varbobitis, I.; Falagas, M.E. Use of ACE inhibitors and risk of community-acquired pneumonia: a review (2008), Eur. J. Clin. Pharmacol., 64, 565-573.
[Ramesar 2008] Ramesar, S.; Baijnath, H.; Govender, T.; Mackraj, I. Angiotensin I-converting enzyme inhibitor activity of nutritive plants in KwaZulu-Natal (2008), J. Med. Food, 11, 331-336.
[Kohlstedt 2009] Kohlstedt, K.; Gershome, C.; Trouvain, C.; Hofmann, W.K.; Fichtlscherer, S.; Fleming, I. Angiotensin-converting enzyme (ACE) inhibitors modulate cellular retinol-binding protein 1 and adiponectin expression in adipocytes via the ACE-dependent signaling cascade (2009), Mol. Pharmacol., 75, 685-692.
[Zou 2008] Zou, K.; Michikawa, M. Angiotensin-converting enzyme as a potential target for treatment of Alzheimer's disease: inhibition or activation? (2008), Rev. Neurosci., 19, 203-212.
[Pentzien 2008] Pentzien, A.K.; Meisel, H. Transepithelial transport and stability in blood serum of angiotensin-I-converting enzyme inhibitory dipeptides (2008), Z. Naturforsch. C, 63, 451-459.
[Cesari 2009] Cesari, M.; Kritchevsky, S.B.; Atkinson, H.H.; Penninx, B.W.; Di Bari, M.; Tracy, R.P.; Pahor, M. Angiotensin-converting enzyme inhibition and novel cardiovascular risk biomarkers: results from the trial of angiotensin converting enzyme inhibition and novel cardiovascular risk factors (TRAIN) study (2009), Am. Heart J., 157, 334e1-334e8.
[Levy 2010] Levy, P.D.; Nandyal, D.; Welch, R.D.; Sun, J.L.; Pieper, K.; Ghali, J.K.; Fonarow, G.C.; Gheorgiade, M.; OConnor, C.M. Does aspirin use adversely influence intermediate-term postdischarge outcomes for hospitalized patients who are treated with angiotensin-converting enzyme inhibitors or angiotensin receptor blockers? Organized Program to Facilitate Life-Saving Treatment in Hospitalized Patients with Heart Failure (OPTIMIZE-HF) (2010), Am. Heart J., 159, 222-230.e2.
[Milonas 2010] Milonas, C.; Jernberg, T.; Lindbaeck, J.; Agewall, S.; Wallentin, L.; Stenestrand, U.; Stenestrand, U. Effect of angiotensin-converting enzyme inhibition on one-year mortality and frequency of repeat acute myocardial infarction in patients with acute myocardial infarction (2010), Am. J. Cardiol., 105, 1229-1234.
[LaMarr 2010] LaMarr, B.; Valdez, C.; Driscoll, K.; Ryan, M. Influence of pharmacist intervention on prescribing of angiotensin-converting-enzyme inhibitors, angiotensin II-receptor blockers, and aspirin for diabetic patients (2010), Am. J. Health Syst. Pharm., 67, 290-294.
[Bertrand 2009] Bertrand, M.E.; Fox, K.M.; Remme, W.J.; Ferrari, R.; Simoons, M.L. Angiotensin-converting enzyme inhibition with perindopril in patients with prior myocardial infarction and/or revascularization: a subgroup analysis of the EUROPA trial (2009), Arch. Cardiovasc. Dis., 102, 89-96.
[Watermeyer 2010] Watermeyer, J.M.; Kroeger, W.L.; ONeill, H.G.; Sewell, B.T.; Sturrock, E.D. Characterization of domain-selective inhibitor binding in angiotensin-converting enzyme using a novel derivative of lisinopril (2010), Biochem. J., 428, 67-74.
[Bas 2010b] Bas, M.; Hoffmann, T.K.; Tiemann, B.; Dao, V.T.; Bantis, C.; Balz, V.; Schultz-Coulon, H.J.; Stark, T.; Schuler, P.; Greve, J.; Ivens, K.; Bier, H.; Kojda, G. Potential genetic risk factors in angiotensin-converting enzyme-inhibitor-induced angio-oedema (2010), Br. J. Clin. Pharmacol., 69, 179-186.
[Blaes 2010] Blaes, A.H.; Gaillard, P.; Peterson, B.A.; Yee, D.; Virnig, B. Angiotensin converting enzyme inhibitors may be protective against cardiac complications following anthracycline chemotherapy (2010), Breast Cancer Res. Treat., 122, 585-593.
[Hoover 2010] Hoover, T.; Lippmann, M.; Grouzmann, E.; Marceau, F.; Herscu, P. Angiotensin converting enzyme inhibitor induced angio-oedema: a review of the pathophysiology and risk factors (2010), Clin. Exp. Allergy, 40, 50-61.
[Fried 2009] Fried, L.F.; Duckworth, W.; Zhang, J.H.; OConnor, T.; Brophy, M.; Emanuele, N.; Huang, G.D.; McCullough, P.A.; Palevsky, P.M.; Seliger, S.; Warren, S.R.; Peduzzi, P.; Peduzzi, P. Design of combination angiotensin receptor blocker and angiotensin-converting enzyme inhibitor for treatment of diabetic nephropathy (VA NEPHRON-D) (2009), Clin. J. Am. Soc. Nephrol., 4, 361-368.
[Algasham 2009] Algasham, A.; Ismail, H.; Dewaidar, M.; Settin, A.A. Methylenetetrahydrofolate reductase and angiotensin-converting enzyme gene polymorphisms among Saudi population from Qassim region (2009), Genet. Test. Mol. Biomarkers, 13, 817-820.
[Erdoes 2010] Erdoes, E.G.; Tan, F.; Skidgel, R.A. Angiotensin I-converting enzyme inhibitors are allosteric enhancers of kinin B1 and B2 receptor function (2010), Hypertension, 55, 214-220.
[Yeo 2010] Yeo, S.K.; Liong, M.T. Angiotensin I-converting enzyme inhibitory activity and bioconversion of isoflavones by probiotics in soymilk supplemented with prebiotics (2010), Int. J. Food Sci. Nutr., 61, 161-181.
[Adarkwah 2010] Adarkwah, C.C.; Gandjour, A. Cost-effectiveness of angiotensin-converting enzyme inhibitors and angiotensin II receptor blockers in newly diagnosed type 2 diabetes in Germany (2010), Int. J. Technol. Assess. Health Care, 26, 62-70.
[Guang 2009b] Guang, C.; Phillips, R.D. Plant food-derived angiotensin I converting enzyme inhibitory peptides (2009), J. Agric. Food Chem., 57, 5113-5120.
[Nogata 2009] Nogata, Y.; Nagamine, T.; Yanaka, M.; Ohta, H. Angiotensin I converting enzyme inhibitory peptides produced by autolysis reactions from wheat bran (2009), J. Agric. Food Chem., 57, 6618-6622.
[Escudero 2010] Escudero, E.; Sentandreu, M.A.; Arihara, K.; Toldra, F. Angiotensin I-converting enzyme inhibitory peptides generated from in vitro gastrointestinal digestion of pork meat (2010), J. Agric. Food Chem., 58, 2895-2901.
[Balti 2010] Balti, R.; Nedjar-Arroume, N.; Adje, E.Y.; Guillochon, D.; Nasri, M. Analysis of novel angiotensin I-converting enzyme inhibitory peptides from enzymatic hydrolysates of cuttlefish (Sepia officinalis) muscle proteins (2010), J. Agric. Food Chem., 58, 3840-3846.
[Udenigwe 2010] Udenigwe, C.C.; Aluko, R.E. Antioxidant and angiotensin converting enzyme-inhibitory properties of a flaxseed protein-derived high Fischer ratio peptide mixture (2010), J. Agric. Food Chem., 58, 4762-4768.
[Wang 2010] Wang, S.R.; Chen, C.; Xiong, M.J.; Wu, L.P.; Ye, L.M. Quantitative retention-activity relationship models of angiotensin converting enzyme inhibitors using biopartitioning micellar chromatography (2010), J. Chromatogr. Sci., 48, 134-139.
[Kim 2009a] Kim, T.B.; Oh, S.Y.; Park, H.K.; Jeon, S.G.; Chang, Y.S.; Lee, K.Y.; Cho, Y.S.; Chae, I.H.; Kim, Y.K.; Cho, S.H.; Moon, H.B.; Min, K.U.; Kim, Y.Y. Polymorphisms in the neurokinin-2 receptor gene are associated with angiotensin-converting enzyme inhibitor-induced cough (2009), J. Clin. Pharm. Ther., 34, 457-464.
[Kim 2009b] Kim, K.H.; Jeong, M.H.; Cho, S.H.; Moon, J.Y.; Hong, Y.J.; Park, H.W.; Kim, J.H.; Ahn, Y.; Cho, J.G.; Park, J.C.; Kang, J.C. Clinical effects of calcium channel blocker and Angiotensin converting enzyme inhibitor on endothelial function and arterial stiffness in patients with angina pectoris (2009), J. Korean Med. Sci., 24, 223-231.
[Jullien 2010] Jullien, N.; Makritis, A.; Georgiadis, D.; Beau, F.; Yiotakis, A.; Dive, V. Phosphinic tripeptides as dual angiotensin-converting enzyme C-domain and endothelin-converting enzyme-1 inhibitors (2010), J. Med. Chem., 53, 208-220.
[Wijesekara 2010] Wijesekara, I.; Kim, S.K. Angiotensin-I-converting enzyme (ACE) inhibitors from marine resources: prospects in the pharmaceutical industry (2010), Mar. Drugs, 8, 1080-1093.
[Hernandez 2010] Hernandez, A.A.; Moreso, F.; Bayes, B.; Lauzurica, R.; Sanz-Guajardo, D.; Gomez-Huertas, E.; Pereira, P.; Paul, J.; Crespo, J.; Amenabar, J.J.; Oliver, J.; Seron, D. Angiotensin-converting enzyme inhibitors and angiotensin receptor blockers in renal transplantation between 1990 and 2002 in Spain (2010), NDT plus, 3, ii21-ii25.
[Tiryaki 2010] Tiryaki, O.; Usalan, C.; Buyukhatipoglu, H. Effect of combined angiotensin-converting enzyme and aldosterone inhibition on plasma plasminogen activator inhibitor type 1 levels in chronic hypertensive patients (2010), Nephrology, 15, 211-215.
[Kolesnyk 2010] Kolesnyk, I.; Struijk, D.G.; Dekker, F.W.; Krediet, R.T. Effects of angiotensin-converting enzyme inhibitors and angiotensin II receptor blockers in patients with chronic kidney disease (2010), Neth. J. Med., 68, 15-23.
[Jimsheena 2010] Jimsheena, V.K.; Gowda, L.R. Arachin derived peptides as selective angiotensin I-converting enzyme (ACE) inhibitors: structure-activity relationship (2010), Peptides, 31, 1165-1176.
[Wu 2010] Wu, C.K.; Luo, J.L.; Tsai, C.T.; Huang, Y.T.; Cheng, C.L.; Lee, J.K.; Lin, L.Y.; Lin, J.W.; Hwang, J.J.; Chiang, F.T. Demonstrating the pharmacogenetic effects of angiotensin-converting enzyme inhibitors on long-term prognosis of diastolic heart failure (2010), Pharmacogenomics J., 10, 46-53.
[Gordon 2010] Gordon, K.; Balyasnikova, I.V.; Nesterovitch, A.B.; Schwartz, D.E.; Sturrock, E.D.; Danilov, S.M. Fine epitope mapping of monoclonal antibodies 9B9 and 3G8 to the N domain of angiotensin-converting enzyme (CD143) defines a region involved in regulating angiotensin-converting enzyme dimerization and shedding (2010), Tissue Antigens, 75, 136-150.
[Sinka 2012] Sinka, L.; Biasch, K.; Khazaal, I.; Peault, B.; Tavian, M. Angiotensin-converting enzyme (CD143) specifies emerging lympho-hematopoietic progenitors in the human embryo (2012), Blood, 119, 3712-3723.
[Lo 2013] Lo, J.; Patel, V.B.; Wang, Z.; Levasseur, J.; Kaufman, S.; Penninger, J.M.; Oudit, G.Y. Angiotensin-converting enzyme 2 antagonizes angiotensin II-induced pressor response and NADPH oxidase activation in Wistar-Kyoto rats and spontaneously hypertensive rats (2013), Exp. Physiol., 98, 109-122.
[Masuyer 2014] Masuyer, G.; Akif, M.; Czarny, B.; Beau, F.; Schwager, S.L.; Sturrock, E.D.; Isaac, R.E.; Dive, V.; Acharya, K.R. Crystal structures of highly specific phosphinic tripeptide enantiomers in complex with the angiotensin-I converting enzyme (2014), FEBS J., 281, 943-956.
[Darewicz 2014] Darewicz, M.; Borawska, J.; Vegarud, G.E.; Minkiewicz, P.; Iwaniak, A. Angiotensin I-converting enzyme (ACE) inhibitory activity and ACE inhibitory peptides of salmon (Salmo salar) protein hydrolysates obtained by human and porcine gastrointestinal enzymes (2014), Int. J. Mol. Sci., 15, 14077-14101.
[Hocharoen 2013] Hocharoen, L.; Joyner, J.C.; Cowan, J.A. N- versus C-domain selectivity of catalytic inactivation of human angiotensin converting enzyme by lisinopril-coupled transition metal chelates (2013), J. Med. Chem., 56, 9826-9836.
[Masuyer 2012] Masuyer, G.; Schwager, S.L.; Sturrock, E.D.; Isaac, R.E.; Acharya, K.R. Molecular recognition and regulation of human angiotensin-I converting enzyme (ACE) activity by natural inhibitory peptides (2012), Sci. Rep., 2, 717.
[Rutkowska-Zapala 2015] Rutkowska-Zapala, M.; Suski, M.; Szatanek, R.; Lenart, M.; Weglarczyk, K.; Olszanecki, R.; Grodzicki, T.; Strach, M.; Gasowski, J.; Siedlar, M. Human monocyte subsets exhibit divergent angiotensin I-converting activity (2015), Clin. Exp. Immunol., 181, 126-132 .
[Bhaskar 2019] Bhaskar, B.; Ananthanarayan, L.; Jamdar, S.N. Effect of enzymatic hydrolysis on the functional, antioxidant, and angiotensin I-converting enzyme (ACE) inhibitory properties of whole horse gram flour (2019), Food Sci. Biotechnol., 28, 43-52 .
[Kryukova 2015] Kryukova, O.V.; Tikhomirova, V.E.; Golukhova, E.Z.; Evdokimov, V.V.; Kalantarov, G.F.; Trakht, I.N.; Schwartz, D.E.; Dull, R.O.; Gusakov, A.V.; Uporov, I.V.; Kost, O.A.; Danilov, S.M. Tissue specificity of human angiotensin I-converting enzyme (2015), PLoS ONE, 10, e0143455 .
[Lubbe 2022] Lubbe, L.; Sewell, B.T.; Woodward, J.D.; Sturrock, E.D. Cryo-EM reveals mechanisms of angiotensin I-converting enzyme allostery and dimerization (2022), EMBO J., 41, e110550 .